Caption: Differentially expressed genes in the toll-like receptor signaling pathway from Kyoto Encyclopedia of Genes and Genomes (KEGG) pathways. Red and blue columns represent differentially expressed genes located in cluster 3 and cluster 4, respectively.
Paper: A DNA Microarray-based Analysis of the Host Response to a Nonviral Gene Carrier: A Strategy for Improving the Immune Response. Hiroto Hatakeyama, et al. Mol Ther. 2011 Aug;19(8):1487-1498. PMC3149170, F4
Pathway figure: Differentially expressed genes in the toll-like receptor signaling pathway from Kyoto Encyclopedia of Genes and Genomes (KEGG) pathways
